conserved hypothetical protein (PA4952); also called yjeQ

Organism: Pseudomonas aeruginosa PAO1
Location: Cytoplasmic
Specific function: GTP binding, GTPase activity